EC 3.4.21.97: assemblin (BRENDA) (part 2 of 4)
Reaction: Cleaves -Ala-/-Ser- and -Ala-/-Ala- bonds in the scaffold protein

Inhibitors (-) (continued):
- monobactam inhibitors beta-lactam derivatives with a carbon side-chain at C4 and a urea function at N1; Human betaherpesvirus 5 [Yoakim 1998]
- N-[(1S)-2-[rel-(3aS,6S,6aR)-4-(Cyclopropylcarbonyl)-6-methyl-5-oxohexahydropyrrolo[3,2-b]pyrrol-1(2H)-yl]-1-methyl-2-oxoethyl]-5-(dimethylamino)naphthalene-1-sulfonamide (IC50: 0.007 mM); Human betaherpesvirus 5 [Borthwick 2002]
- N-[2-[rel-(3aS,6S,6aR)-4-(Cyclopropylcarbonyl)-6-methyl-5-oxohexahydropyrrolo[3,2-b]pyrrol-1(2H)-yl]-2-oxoethyl]-5-(dimethylamino)-N-methylnaphthalene-1-sulfonamide (IC50: above 0.1 mM); Human betaherpesvirus 5 [Borthwick 2002]
- N-[2-benzyl-4-(1H-tetrazol-5-yl)phenyl]-6-(cyclohexylmethyl)pyridine-2-carboxamide (compound binds to the dimer interface of the protease and disrupts dimerization); Human alphaherpesvirus 2, Human betaherpesvirus 5, Human gammaherpesvirus 4, Human gammaherpesvirus 8 [Gable 2014]
- N-[2-benzyl-4-[(methylsulfonyl)carbamoyl]phenyl]-6-(cyclohexylmethyl)pyridine-2-carboxamide (compound binds to the dimer interface of the protease and disrupts dimerization); Human alphaherpesvirus 2, Human betaherpesvirus 5, Human gammaherpesvirus 4, Human gammaherpesvirus 8 [Gable 2014]
- N1-(2-Benzylcarbamoyl-1-methyl-2-oxo-ethyl)-2-[2-(3,3-dimethyl-butanoylamino)-3,3-dimethyl-butanoylamino]-N4,N4-dimethyl-succinamide; Human betaherpesvirus 5 [Bonneau 1997]
- rel-(3aS,6R,6aR)-3-methyl-2-oxo-hexahydro-pyrrolo-[3,2-b]pyrrolo-1,4-dicarboxylic acid 4-benzyl ester 1-methyl ester (0.5 mM, 7.9% inhibition after 15 min); Human betaherpesvirus 5 [Borthwick 2000]
- rel-(3aS,6R,6aR)-4-acetoxyacetyl-6-methyl-5-oxohexahydro-pyrrolo[3,2-b]pyrrolo-1-carboxylic acid benzyl ester (IC50: 0.805 mM); Human betaherpesvirus 5 [Borthwick 2000]
- rel-(3aS,6R,6aR)-4-acetyl-6-methyl-5-oxo-hexahydropyrrolo[3,2-b]pyrrole-1-carboxylic acid benzyl ester (IC50: 1.8 mM, 0.5 mM, 15.4% inhibition after 15 min); Human betaherpesvirus 5 [Borthwick 2000]
- rel-(3aS,6R,6aR)-4-methanesulfonyl-6-methyl-5-oxohexahydro-pyrrolo[3,2-b]pyrrole-1-carboxylic acid benzyl ester (0.5 mM, 15% inhibition after 15 min); Human betaherpesvirus 5 [Borthwick 2000]
- rel-(3aS,6S,6aR)-4-(2,2-Dimethylpropanoyl)-6-methyl-5-oxohexahydropyrrolo[3,2-b]pyrrole-1-carboxylic acid benzyl ester (IC50: above 0.5 mM); Human betaherpesvirus 5 [Borthwick 2002]
- rel-(3aS,6S,6aR)-4-(2,4-Dinitrophenyl)-6-methyl-5-oxohexahydropyrrolo[3,2-b]pyrrole-1-carboxylic acid benzyl ester (IC50: above 0.5 mM); Human betaherpesvirus 5 [Borthwick 2002]
- rel-(3aS,6S,6aR)-4-(2-Hydroxy-3-phenoxypropyl)-6-methyl-5-oxohexahydropyrrolo[3,2-b]pyrrole-1-carboxylic acid benzyl ester (IC50: above 0.5 mM); Human betaherpesvirus 5 [Borthwick 2002]
- rel-(3aS,6S,6aR)-4-(3-Hydroxypropanoyl)-6-methyl-5-oxohexahydropyrrolo[3,2-b]pyrrole-1-carboxylic acid benzyl ester (IC50: 0.133 mM); Human betaherpesvirus 5 [Borthwick 2002]
- rel-(3aS,6S,6aR)-4-(4-Methoxybenzoyl)-6-methyl-5-oxohexahydropyrrolo [3,2-b]pyrrole-1-carboxylic acid benzyl ester (IC50: above 0.5 mM); Human betaherpesvirus 5 [Borthwick 2002]
- rel-(3aS,6S,6aR)-4-(Bicyclo[4.2.0]octa-1,3,5-trien-7-ylcarbonyl)-6-methyl-5-oxohexahydropyrrolo[3,2-b]pyrrole-1-carboxylic acid benzyl ester (IC50: 0.0115 mM); Human betaherpesvirus 5 [Borthwick 2002]
- rel-(3aS,6S,6aR)-4-(cis-2,3-Dimethylcyclopropanecarbonyl)-6-methyl-5-oxohexahydropyrrolo[3,2-b]pyrrole-1-carboxylic acid benzyl ester (IC50: 0.072 mM); Human betaherpesvirus 5 [Borthwick 2002]
- rel-(3aS,6S,6aR)-4-(cyclobutylcarbonyl)-6-methyl-5-oxohexahydropyrrolo[3,2-b]pyrrole-1-carboxylic acid benzyl ester (IC50: 0.032 mM); Human betaherpesvirus 5 [Borthwick 2002]
- rel-(3aS,6S,6aR)-4-(Cyclopropylcarbonyl)-6-methyl-5-oxohexahydropyrrolo[3,2-b]pyrrole-1-carboxylic acid benzyl ester (IC50: 0.009 mM); Human betaherpesvirus 5 [Borthwick 2002]
- rel-(3aS,6S,6aR)-4-(Dimethoxyphosphoryl)-6-methyl-5-oxohexahydropyrrolo[3,2-b]pyrrole-1-carboxylic acid benzyl ester (IC50: above 0.5 mM); Human betaherpesvirus 5 [Borthwick 2002]
- rel-(3aS,6S,6aR)-4-(Hydroxymethyl)-6-methyl-5-oxohexahydropyrrolo[3,2-b]pyrrole-1-carboxylic acid benzyl ester (IC50: above 0.5 mM); Human betaherpesvirus 5 [Borthwick 2002]
- rel-(3aS,6S,6aR)-4-(trans-2,3-Dimethylcyclopropylcarbonyl)-6-methyl-5-oxohexahydropyrrolo[3,2-b]pyrrole-1-carboxylic acid benzyl ester (IC50: above 0.1 mM); Human betaherpesvirus 5 [Borthwick 2002]
- rel-(3aS,6S,6aR)-4-Formyl-6-methyl-5-oxohexahydropyrrolo[3,2-b]pyrrole-1-carboxylic acid benzyl ester (IC50: 0.398 mM); Human betaherpesvirus 5 [Borthwick 2002]
- rel-(3aS,6S,6aR)-4-Isobutyryl-6-methyl-5-oxohexahydropyrrolo[3,2-b]pyrrole-1-carboxylic acid benzyl ester (IC50: 0.126 mM); Human betaherpesvirus 5 [Borthwick 2002]
- rel-(3aS,6S,6aR)-6-Methyl-4-(methylthio)-5-oxohexahydropyrrolo[3,2-b]pyrrole-1-carboxylic acid benzyl ester (IC50: above 0.5 mM); Human betaherpesvirus 5 [Borthwick 2002]
- rel-(3aS,6S,6aR)-6-Methyl-4-[(2-methylcyclopropyl)-carbonyl]-5-oxohexahydropyrrolo[3,2-b]pyrrole-1-carboxylic acid benzyl ester (IC50: 0.01 mM); Human betaherpesvirus 5 [Borthwick 2002]
- rel-(3aS,6S,6aR)-6-Methyl-5-oxo-4-(1H-pyrrol-1-ylcarbonyl)-hexahydropyrrolo[3,2-b]pyrrole-1-carboxylic acid benzyl ester (IC50: 0.25 mM); Human betaherpesvirus 5 [Borthwick 2002]
- rel-(3aS,6S,6aR)-6-Methyl-5-oxo-4-(2,2,3,3-tetramethylcyclopropylcarbonyl) hexahydropyrrolo[3,2-b]pyrrole-1-carboxylic acid benzyl ester (IC50: above 0.5 mM); Human betaherpesvirus 5 [Borthwick 2002]
- rel-(3aS,6S,6aR)-6-Methyl-5-oxo-4-[(1E)-3-oxobut-1-enyl]-hexahydropyrrolo[3,2-b]pyrrole-1-carboxylic acid benzyl ester (IC50: above 0.5 mM); Human betaherpesvirus 5 [Borthwick 2002]
- rel-(3S,3aR,6aS)-1-(Cyclopropylcarbonyl)-4-[(1-[[5-(dimethylamino)-1-naphthyl]sulfonyl]piperidin-2-yl)carbonyl]-3-methylhexahydropyrrolo[3,2-b]pyrrol-2(1H)-one (IC50: above 0.013 mM); Human betaherpesvirus 5 [Borthwick 2002]
- rel-(3S,3aR,6aS)-1-Acetyl-3-methyl-4-(2-oxo-3-phenylpropyl) hexahydropyrrolo[3,2-b]pyrrol-2-one (IC50: 0.079 mM); Human betaherpesvirus 5 [Borthwick 2002]
- rel-(3S,3aR,6aS)-1-Acetyl-3-methyl-4-(phenoxyacetyl)-hexahydropyrrolo[3,2-b]pyrrol-2-one (IC50: 0.063 mM); Human betaherpesvirus 5 [Borthwick 2002]
- rel-(3S,3aR,6aS)-1-Acetyl-3-methyl-4-[(1-methyl-1Hpyrrol-2-yl)(oxo)acetyl]hexahydropyrrolo[3,2-b]pyrrol-2-one (IC50: 0.005 mM); Human betaherpesvirus 5 [Borthwick 2002]
- rel-(3S,3aR,6aS)-1-Acetyl-3-methyl-4-[(2-phenylethyl)-sulfonyl]hexahydropyrrolo[3,2-b]pyrrol-2-one (IC50: 0.045 mM); Human betaherpesvirus 5 [Borthwick 2002]
- rel-(3S,3aR,6aS)-1-Acetyl-4-[2-(5-fluoro-2-methyl-1Hindol-3-yl)acetyl]-3-methylhexahydropyrrolo[3,2-b]pyrrol-2-one (IC50: 0.006 mM); Human betaherpesvirus 5 [Borthwick 2002]
- trans-2-oxo-hexahydro-pyrrolo[3,2-b]pyrrolo-1,4-dicarboxylic acid 4-benzyl ester 1 tert butyl ester (0.5 mM, 6.3% inhibition after 15 min); Human betaherpesvirus 5 [Borthwick 2000]
- VVNASCRL (Ki: 0.699 mM); Human betaherpesvirus 5 [LaFemina 1996]
- Zn2+; Human betaherpesvirus 5 [Kan 1998]
- Zn2+ (inhibition by hyigh concentrations); Human betaherpesvirus 5 [Gibson 1997]

Ki:
- 0.000002 mM for (2S)-2-[[(3aS,6S,6aR)-4-(cyclopropylcarbonyl)-6-methyl-5-oxohexahydropyrrolo[3,2-b]pyrrol-1(2H)-yl]carbonyl]-N-(4-isopropylphenyl)pyrrolidine-1-carboxamide; Human betaherpesvirus 5 [Borthwick 2003]
- 0.000002 mM for (3S,3aR,6aS)-4-[[(2S)-1-[(5-chloro-3-methyl-1-benzothien-2-yl)carbonyl]pyrrolidin-2-yl]carbonyl]-1-(cyclopropylcarbonyl)-3-methylhexahydropyrrolo[3,2]pyrrol-2(1H)-one; Human betaherpesvirus 5 [Borthwick 2003]
- 0.0000074 mM for (2S)-2-[[(3aS,6S,6aR)-4-(6-ethylcarboxylate-1,2-benzothiazol-2-yl)-6-methyl-5-oxohexahydropyrrolo[3,2-b]-pyrrol-1(2H)yl]carbonyl]-N-(4-isopropylphenyl)pyrrolidine-1-carboxamide; Human betaherpesvirus 5 [Borthwick 2003]
- 0.000009 mM for (2S)-2-[[(3aS,6S,6aR)-4-(cyclopropylcarbonyl)-6-methyl-5-oxohexahydropyrrolo[3,2-b]pyrrol-1(2H)-yl]carbonyl]-N-(4-propoxyphenyl)pyrrolidine-1-carboxamide; Human betaherpesvirus 5 [Borthwick 2003]
- 0.00001 mM for (2S)-2-[[(3aS,6S,6aR)-4-(1,3-benzothiazol-2-yl)-6-methyl-5-oxohexahydropyrrolo[3,2-b]pyrrol-1(2H)-yl]carbonyl]-N-(4-isopropylphenyl)pyrrolidine-1-carboxamide; Human betaherpesvirus 5 [Borthwick 2003]
- 0.00001 mM for (2S)-2-[[(3aS,6S,6aR)-4-[5-[(difluoromethyl)sulfonyl]-1,3-benzothiazol-2-yl]-6-methyl-5-oxohexahydropyrrolo-[3,2-b]pyrrol-1(2H)-yl]carbonyl]-N-(4-isopropylphenyl)-pyrrolidine-1-carboxamide; Human betaherpesvirus 5 [Borthwick 2003]
- 0.000015 mM for (2S)-2-[[(3aS,6S,6aR)-4-(cyclopropylcarbonyl)-6-methyl-5-oxohexahydropyrrolo[3,2-b]pyrrol-1(2H)-yl]carbonyl]-N-[4-(trifluoromethyl)phenyl]pyrrolidine-1-carboxamide; Human betaherpesvirus 5 [Borthwick 2003]
- 0.000016 mM for (2S)-2-[[(3aS,6S,6aR)-4-[(-cis-2,3-dimethylcyclopropyl)-cis-carbonyl]-6-methyl-5-oxohexahydropyrrolo[3,2-b]pyrrol-1(2H)-yl]carbonyl]-N-(4-isopropylphenyl)pyrrolidine-1-carboxamide; Human betaherpesvirus 5 [Borthwick 2003]
- 0.000017 mM for (2S)-2-[[(3aS,6S,6aR)-4-(6-fluoro-1,3-benzothiazol-2-yl)-6-methyl-5-oxohexahydropyrrolo[3,2-b]pyrrol-1(2H)-yl]carbonyl]-N-(4-isopropylphenyl)pyrrolidine-1-carboxamide; Human betaherpesvirus 5 [Borthwick 2003]
- 0.000018 mM for (2S)-2-[[(3aS,6S,6aR)-4-(cyclopropylcarbonyl)-6-meth-yl5-oxohexahydropyrrolo[3,2-b]pyrrol-1(2H)-yl]carbonyl]-N-(4-isopropoxyphenyl)pyrrolidine-1-carboxamide; Human betaherpesvirus 5 [Borthwick 2003]
- 0.00002 mM for (2S)-2-[[(3aS,6S,6aR)-6-methyl-5-oxo-4-[6-(trifluoromethoxy)-1,3-benzothiazol-2-yl]hexahydropyrrolo[3,2-b]pyrrol-1(2H)-yl]carbonyl]-N-(4-isopropylphenyl)pyrrolidine-1-carboxamide; Human betaherpesvirus 5 [Borthwick 2003]
- 0.00002 mM for (3S,3aR,6aS)-1-(Cyclopropylcarbonyl)-4-[((2S)-1-[[5-(dimethylamino)-1-naphthyl]sulfonyl]pyrrolidin-2-yl)carbonyl]-3-methylhexahydropyrrolo[3,2-b]pyrrol-2-one; Human betaherpesvirus 5 [Borthwick 2002]
- 0.00002 mM for (3S,3aR,6aS)-1-(cyclopropylcarbonyl)-4-[[(2S)-1-[[5-(dimethylamino)-1-naphthyl]sulfonyl]pyrrolidin-2-yl]-carbonyl]-3-methylhexahydropyrrolo[3,2-b]pyrrol-2(1H)-one; Human betaherpesvirus 5 [Borthwick 2003]
- 0.000021 mM for (2S)-2-[[(3aS,6S,6aR)-6-methyl-5-oxo-4-[1,3]thiazolo-[5,4-b]pyridin-2-ylhexahydropyrrolo[3,2-b]pyrrol-1(2H)-yl]carbonyl]-N-(4-isopropylphenyl)pyrrolidine-1-carboxamide; Human betaherpesvirus 5 [Borthwick 2003]
- 0.000021 mM for (3S,3aR,6aS)-4-[[(2S)-1-(1,1'-biphenyl-4-ylcarbonyl)-pyrrolidin-2-yl]carbonyl]-1-(cyclopropylcarbonyl)-3-methylhexahydropyrrolo[3,2-b]pyrrol-2(1H)-one; Human betaherpesvirus 5 [Borthwick 2003]
- 0.000022 mM for (2S)-2-[[(3aS,6S,6aR)-4-(5-methoxy-1,3-benzothiazol-2-yl)-6-methyl-5-oxohexahydropyrrolo[3,2-b]pyrrol-1(2H)-yl]carbonyl]-N-(4-isopropylphenyl)pyrrolidine-1-carboxamide; Human betaherpesvirus 5 [Borthwick 2003]
- 0.000025 mM for (2S)-2-[[(3aS,6S,6aR)-6-methyl-4-(6-nitro-1,3-benzothiazol-2-yl)-5-oxohexahydropyrrolo[3,2-b]pyrrol-1(2H)-yl]-carbonyl]-N-(4-isopropylphenyl)pyrrolidine-1-carboxamide; Human betaherpesvirus 5 [Borthwick 2003]
- 0.000027 mM for (2S)-2-[[(3aS,6S,6aR)-4-(5-chloro-1,3-benzothiazol-2-yl)-6-methyl-5-oxohexahydropyrrolo[3,2-b]pyrrol-1(2H)-yl]carbonyl]-N-(4-isopropylphenyl)pyrrolidine-1-carboxamide; Human betaherpesvirus 5 [Borthwick 2003]
- 0.000033 mM for (3S,3aR,6aS)-1-(cyclopropylcarbonyl)-3-methyl-4-[[(2S)-1-[(4-propoxyphenyl)sulfonyl]pyrrolidin-2-yl]-carbonyl]hexahydropyrrolo[3,2-b]pyrrol-2(1H)-one; Human betaherpesvirus 5 [Borthwick 2003]
- 0.000034 mM for (3S,3aR,6aS)-1-Acetyl-4-[((2S)-1-[[5-(dimethylamino)-1-naphthyl] sulfonyl]pyrrolidin-2-yl)carbonyl]-3-methylhexahydropyrrolo[3,2-b]pyrrol-2(1H)-one; Human betaherpesvirus 5 [Borthwick 2002]
- 0.000038 mM for (2S)-2-[[(3aS,6S,6aR)-4-(4-methoxy-1,3-benzothiazol-2-yl)-6-methyl-5-oxohexahydropyrrolo[3,2-b]pyrrol-1(2H)-yl]carbonyl]-N-(4-isopropylphenyl)pyrrolidine-1-carboxamide; Human betaherpesvirus 5 [Borthwick 2003]
- 0.000038 mM for (2S)-2-[[(3aS,6S,6aR)-4-(cyclopropylcarbonyl)-6-methyl-5-oxohexahydropyrrolo[3,2-b]pyrrol-1(2H)-yl]carbonyl]-N-(4-chlorophenyl)pyrrolidine-1-carboxamide; Human betaherpesvirus 5 [Borthwick 2003]
- 0.000039 mM for (3S,3aR,6aS)-1-(cyclopropylcarbonyl)-4-[[(2S)-1-[(4-isopropoxyphenyl)sulfonyl]pyrrolidin-2-yl]carbonyl]-3-methylhexahydropyrrolo[3,2-b]pyrrol-2(1H)-one; Human betaherpesvirus 5 [Borthwick 2003]
- 0.00004 mM for (2S)-2-[[(3aS,6S,6aR)-4-[6-(hydroxymethyl)-1,3-benzothiazol-2-yl]-6-methyl-5-oxohexahydropyrrolo[3,2-b]-pyrrol-1(2H)-yl]carbonyl]-N-(4-isopropylphenyl)pyrrolidine-1-carboxamide; Human betaherpesvirus 5 [Borthwick 2003]
- 0.00004 mM for (3S,3aR,6aS)-1-(cyclopropylcarbonyl)-3-methyl-4-[[(2S)-(2-naphthylsulfonyl)pyrrolidin-2-yl]carbonyl]-hexahydropyrrolo[3,2-b]pyrrol-2(1H)-one; Human betaherpesvirus 5 [Borthwick 2003]
- 0.000041 mM for (2S)-2-[[(3aS,6S,6aR)-4-(4-chloro-1,3-benzothiazol-2-yl)-6-methyl-5-oxohexahydropyrrolo[3,2-b]pyrrol-1(2H)-yl]carbonyl]-N-(4-isopropylphenyl)pyrrolidine-1-carboxamide; Human betaherpesvirus 5 [Borthwick 2003]
- 0.000043 mM for (2S)-2-[[(3aS,6S,6aR)-4-(6-methoxy-1,3-benzothiazol-2-yl)-6-methyl-5-oxohexahydropyrrolo[3,2-b]pyrrol-1(2H)-yl]carbonyl]-N-(4-isopropylphenyl)pyrrolidine-1-carboxamide; Human betaherpesvirus 5 [Borthwick 2003]
- 0.00006 mM for (3S,3aR,6aS)-1-(cyclopropylcarbonyl)-3-methyl-4-[[(2S)-1-(1-naphthylsulfonyl)pyrrolidin-2-yl]carbonyl]-hexahydropyrrolo[3,2-b]pyrrol-2(1H)-one; Human betaherpesvirus 5 [Borthwick 2003]
- 0.000079 mM for (3S,3aR,6aS)-1-(cyclopropylcarbonyl)-3-methyl-4-[[(2S)-1-(4-propoxybenzoyl)pyrrolidin-2-yl]carbonyl]-hexahydropyrrolo[3,2-b]pyrrol-2(1H)-one; Human betaherpesvirus 5 [Borthwick 2003]
- 0.000099 mM for (3S,3aR,6aS)-1-(cyclopropylcarbonyl)-4-[[(2S)-1-[(4-isopropylphenyl)sulfonyl]pyrrolidin-2-yl]carbonyl]-3-methylhexahydropyrrolo[3,2-b]pyrrol-2(1H)-one; Human betaherpesvirus 5 [Borthwick 2003]
- 0.000117 mM for (2S)-2-[[(3aS,6S,6aR)-4-(5-methoxy[1,3]thiazolo[5,4-b]-pyridin-2-yl)-6-methyl-5-oxohexahydropyrrolo[3,2-b]pyrrol-1(2H)-yl]carbonyl]-N-(4-isopropylphenyl)pyrrolidine-1-carboxamide; Human betaherpesvirus 5 [Borthwick 2003]
- 0.000446 mM for (2S)-2-[[(3aS,6S,6aR)-6-methyl-5-oxo-4-(1,3-thiazol-2-yl)hexahydropyrrolo[3,2-b]pyrrol-1(2H)yl]carbonyl]-N-(4-isopropylphenyl)pyrrolidine-1-carboxamide; Human betaherpesvirus 5 [Borthwick 2003]
- 0.072 mM for GVVNAACRLA; Human betaherpesvirus 5 [LaFemina 1996]
- 0.225 mM for GVVNASCRLA; Human betaherpesvirus 5 [LaFemina 1996]
- 0.39 mM for ac-VVNASCRL; Human betaherpesvirus 5 [LaFemina 1996]
- 0.628 mM for ac-VVNASCR; Human betaherpesvirus 5 [LaFemina 1996]
- 0.699 mM for VVNASCRL; Human betaherpesvirus 5 [LaFemina 1996]
- 1.52 mM for ac-VVNASC; Human betaherpesvirus 5 [LaFemina 1996]

IC50:
- 0.00014 mM for 3-[((2S)-2-[[(3aS,6S,6aR)-4-(Cyclopropylcarbonyl)-6-methyl-5-oxohexahydropyrrolo[3,2-b]pyrrol-1(2H)-yl]carbonyl]pyrrolidin-1-yl)sulfonyl]-N,N-dimethylbenzamide (IC50: 0.00014 mM); Human betaherpesvirus 5 [Borthwick 2002]
- 0.00018 mM for (2S)-2-[[(3aS,6S,6aR)-4-(1,3-benzothiazol-2-yl)-6-methyl-5-oxohexahydropyrrolo[3,2-b]pyrrol-1(2H)-yl]carbonyl]-N-(4-isopropylphenyl)pyrrolidine-1-carboxamide (IC50: 0.00018 mM); Human betaherpesvirus 5 [Borthwick 2003]
- 0.00018 mM for (2S)-2-[[(3aS,6S,6aR)-4-(cyclopropylcarbonyl)-6-meth-yl5-oxohexahydropyrrolo[3,2-b]pyrrol-1(2H)-yl]carbonyl]-N-(4-isopropoxyphenyl)pyrrolidine-1-carboxamide (IC50: 0.00018 mM); Human betaherpesvirus 5 [Borthwick 2003]
- 0.00019 mM for (3S,3aR,6aS)-1-(cyclopropylcarbonyl)-3-methyl-4-[[(2S)-(2-naphthylsulfonyl)pyrrolidin-2-yl]carbonyl]-hexahydropyrrolo[3,2-b]pyrrol-2(1H)-one (IC50: below 0.00019 mM); Human betaherpesvirus 5 [Borthwick 2003]
- 0.00019 mM for (3S,3aR,6aS)-4-[[(2S)-1-[(5-chloro-3-methyl-1-benzothien-2-yl)carbonyl]pyrrolidin-2-yl]carbonyl]-1-(cyclopropylcarbonyl)-3-methylhexahydropyrrolo[3,2]pyrrol-2(1H)-one (IC50: 0.00019 mM); Human betaherpesvirus 5 [Borthwick 2003]
- 0.0002 mM for (2S)-2-[[(3aS,6S,6aR)-4-(cyclopropylcarbonyl)-6-methyl-5-oxohexahydropyrrolo[3,2-b]pyrrol-1(2H)-yl]carbonyl]-N-(4-isopropylphenyl)pyrrolidine-1-carboxamide (IC50: 0.0002 mM); Human betaherpesvirus 5 [Borthwick 2003]
- 0.00021 mM for (2S)-2-[[(3aS,6S,6aR)-4-(cyclopropylcarbonyl)-6-methyl-5-oxohexahydropyrrolo[3,2-b]pyrrol-1(2H)-yl]carbonyl]-N-(4-propoxyphenyl)pyrrolidine-1-carboxamide (IC50: 0.00021 mM); Human betaherpesvirus 5 [Borthwick 2003]
- 0.00021 mM for (2S)-2-[[(3aS,6S,6aR)-4-[5-[(difluoromethyl)sulfonyl]-1,3-benzothiazol-2-yl]-6-methyl-5-oxohexahydropyrrolo-[3,2-b]pyrrol-1(2H)-yl]carbonyl]-N-(4-isopropylphenyl)-pyrrolidine-1-carboxamide (IC50: 0.00021 mM); Human betaherpesvirus 5 [Borthwick 2003]
- 0.00022 mM for (2S)-2-[[(3aS,6S,6aR)-4-(6-methoxy-1,3-benzothiazol-2-yl)-6-methyl-5-oxohexahydropyrrolo[3,2-b]pyrrol-1(2H)-yl]carbonyl]-N-(4-isopropylphenyl)pyrrolidine-1-carboxamide (IC50: 0.00022 mM); Human betaherpesvirus 5 [Borthwick 2003]
- 0.00023 mM for (2S)-2-[[(3aS,6S,6aR)-4-(5-methoxy-1,3-benzothiazol-2-yl)-6-methyl-5-oxohexahydropyrrolo[3,2-b]pyrrol-1(2H)-yl]carbonyl]-N-(4-isopropylphenyl)pyrrolidine-1-carboxamide (IC50: 0.00023 mM); Human betaherpesvirus 5 [Borthwick 2003]
- 0.00023 mM for (2S)-2-[[(3aS,6S,6aR)-4-(cyclopropylcarbonyl)-6-methyl-5-oxohexahydropyrrolo[3,2-b]pyrrol-1(2H)-yl]carbonyl]-N-[4-(trifluoromethyl)phenyl]pyrrolidine-1-carboxamide (IC50: 0.00023 mM); Human betaherpesvirus 5 [Borthwick 2003]
- 0.00023 mM for (3S,3aR,6aS)-1-(cyclopropylcarbonyl)-3-methyl-4-[[(2S)-1-[(4-propoxyphenyl)sulfonyl]pyrrolidin-2-yl]-carbonyl]hexahydropyrrolo[3,2-b]pyrrol-2(1H)-one (IC50: 0.00023 mM); Human betaherpesvirus 5 [Borthwick 2003]
- 0.00024 mM for (2S)-2-[[(3aS,6S,6aR)-4-(4-methoxy-1,3-benzothiazol-2-yl)-6-methyl-5-oxohexahydropyrrolo[3,2-b]pyrrol-1(2H)-yl]carbonyl]-N-(4-isopropylphenyl)pyrrolidine-1-carboxamide (IC50: 0.00024 mM); Human betaherpesvirus 5 [Borthwick 2003]
- 0.00026 mM for (2S)-2-[[(3aS,6S,6aR)-4-(cyclopropylcarbonyl)-6-methyl-5-oxohexahydropyrrolo[3,2-b]pyrrol-1(2H)-yl]carbonyl]-N-(4-chlorophenyl)pyrrolidine-1-carboxamide (IC50: 0.00026 mM); Human betaherpesvirus 5 [Borthwick 2003]
- 0.00029 mM for (2S)-2-[[(3aS,6S,6aR)-4-(4-chloro-1,3-benzothiazol-2-yl)-6-methyl-5-oxohexahydropyrrolo[3,2-b]pyrrol-1(2H)-yl]carbonyl]-N-(4-isopropylphenyl)pyrrolidine-1-carboxamide (IC50: 0.00029 mM); Human betaherpesvirus 5 [Borthwick 2003]
- 0.00029 mM for (2S)-2-[[(3aS,6S,6aR)-6-methyl-5-oxo-4-[1,3]thiazolo-[5,4-b]pyridin-2-ylhexahydropyrrolo[3,2-b]pyrrol-1(2H)-yl]carbonyl]-N-(4-isopropylphenyl)pyrrolidine-1-carboxamide (IC50: 0.00029 mM); Human betaherpesvirus 5 [Borthwick 2003]
- 0.0003 mM for (2S)-2-[[(3aS,6S,6aR)-4-[(-cis-2,3-dimethylcyclopropyl)-cis-carbony]-6-methyl-5-oxohexahydropyrrolo[3,2-b]pyrrol-1(2H)-yl]carbonyl]-N-(4-isopropylphenyl)pyrrolidine-1-carboxamide (IC50: 0.0003 mM); Human betaherpesvirus 5 [Borthwick 2003]
- 0.0003 mM for (3S,3aR,6aS)-4-[[(2S)-1-(1,1'-biphenyl-4-ylcarbonyl)-pyrrolidin-2-yl]carbonyl]-1-(cyclopropylcarbonyl)-3-methylhexahydropyrrolo[3,2-b]pyrrol-2(1H)-one (IC50: 0.0003 mM); Human betaherpesvirus 5 [Borthwick 2003]
- 0.00031 mM for (2S)-2-[[(3aS,6S,6aR)-4-[6-(hydroxymethyl)-1,3-benzothiazol-2-yl]-6-methyl-5-oxohexahydropyrrolo[3,2-b]-pyrrol-1(2H)-yl]carbonyl]-N-(4-isopropylphenyl)pyrrolidine-1-carboxamide (IC50: 0.00031 mM); Human betaherpesvirus 5 [Borthwick 2003]
- 0.00034 mM for (3S,3aR,6aS)-1-(Cyclopropylcarbonyl)-4-[((2S)-1-[[5-(dimethylamino)-1-naphthyl]sulfonyl]pyrrolidin-2-yl)carbonyl]-3-methylhexahydropyrrolo[3,2-b]pyrrol-2-one (IC50: 0.00034 mM); Human betaherpesvirus 5 [Borthwick 2002]
- 0.00034 mM for (3S,3aR,6aS)-1-(cyclopropylcarbonyl)-4-[[(2S)-1-[[5-(dimethylamino)-1-naphthyl]sulfonyl]pyrrolidin-2-yl]-carbonyl]-3-methylhexahydropyrrolo[3,2-b]pyrrol-2(1H)-one (IC50: 0.00034 mM); Human betaherpesvirus 5 [Borthwick 2003]
- 0.00035 mM for (2S)-2-[[(3aS,6S,6aR)-4-(6-ethylcarboxylate-1,2-benzothiazol-2-yl)-6-methyl-5-oxohexahydropyrrolo[3,2-b]-pyrrol-1(2H)yl]carbonyl]-N-(4-isopropylphenyl)pyrrolidine-1-carboxamide (IC50: 0.00035 mM); Human betaherpesvirus 5 [Borthwick 2003]
- 0.00036 mM for (2S)-2-[[(3aS,6S,6aR)-4-(6-fluoro-1,3-benzothiazol-2-yl)-6-methyl-5-oxohexahydropyrrolo[3,2-b]pyrrol-1(2H)-yl]carbonyl]-N-(4-isopropylphenyl)pyrrolidine-1-carboxamide (IC50: 0.00036 mM); Human betaherpesvirus 5 [Borthwick 2003]
- 0.00037 mM for (3S,3aR,6aS)-1-(cyclopropylcarbonyl)-3-methyl-4-[[(2S)-1-(1-naphthylsulfonyl)pyrrolidin-2-yl]carbonyl]-hexahydropyrrolo[3,2-b]pyrrol-2(1H)-one (IC50: 0.00037 mM); Human betaherpesvirus 5 [Borthwick 2003]
- 0.00039 mM for (2S)-2-[[(3aS,6S,6aR)-6-methyl-4-(6-nitro-1,3-benzothiazol-2-yl)-5-oxohexahydropyrrolo[3,2-b]pyrrol-1(2H)-yl]-carbonyl]-N-(4-isopropylphenyl)pyrrolidine-1-carboxamide (IC50: 0.00039 mM); Human betaherpesvirus 5 [Borthwick 2003]
- 0.00039 mM for (3S,3aR,6aS)-1-(cyclopropylcarbonyl)-4-[[(2S)-1-(4-isopropylbenzoyl)pyrrolidin-2-yl]carbonyl]-3-methylhexahydropyrrolo[3,2-b]pyrrol-2(1H) (IC50: 0.00039 mM); Human betaherpesvirus 5 [Borthwick 2003]
- 0.0004 mM for (3S,3aR,6aS)-1-(cyclopropylcarbonyl)-4-[[(2S)-1-[(4-isopropoxyphenyl)sulfonyl]pyrrolidin-2-yl]carbonyl]-3-methylhexahydropyrrolo[3,2-b]pyrrol-2(1H)-one (IC50: 0.0004 mM); Human betaherpesvirus 5 [Borthwick 2003]
- 0.00046 mM for (2S)-2-[[(3aS,6S,6aR)-4-(5-chloro-1,3-benzothiazol-2-yl)-6-methyl-5-oxohexahydropyrrolo[3,2-b]pyrrol-1(2H)-yl]carbonyl]-N-(4-isopropylphenyl)pyrrolidine-1-carboxamide (IC50: 0.00046 mM); Human betaherpesvirus 5 [Borthwick 2003]
- 0.00046 mM for (2S)-2-[[(3aS,6S,6aR)-6-methyl-5-oxo-4-[6-(trifluoromethoxy)-1,3-benzothiazol-2-yl]hexahydropyrrolo[3,2-b]pyrrol-1(2H)-yl]carbonyl]-N-(4-isopropylphenyl)pyrrolidine-1-carboxamide (IC50: 0.00046 mM); Human betaherpesvirus 5 [Borthwick 2003]
- 0.00046 mM for (3S,3aR,6aS)-1-(cyclopropylcarbonyl)-4-[[(2S)-1-[(4-isopropylphenyl)sulfonyl]pyrrolidin-2-yl]carbonyl]-3-methylhexahydropyrrolo[3,2-b]pyrrol-2(1H)-one (IC50: 0.00046 mM); Human betaherpesvirus 5 [Borthwick 2003]
- 0.00054 mM for (3S,3aR,6aS)-1-(cyclopropylcarbonyl)-3-methyl-4-[[(2S)-1-(4-propoxybenzoyl)pyrrolidin-2-yl]carbonyl]-hexahydropyrrolo[3,2-b]pyrrol-2(1H)-one (IC50: 0.00054 mM); Human betaherpesvirus 5 [Borthwick 2003]
- 0.00054 mM for (3S,3aR,6aS)-1-Acetyl-4-[((2S)-1-[[5-(dimethylamino)-1-naphthyl] sulfonyl]pyrrolidin-2-yl)carbonyl]-3-methylhexahydropyrrolo[3,2-b]pyrrol-2(1H)-one (IC50: 0.00054 mM); Human betaherpesvirus 5 [Borthwick 2002]
- 0.00065 mM for (2S)-2-[[(3aS,6S,6aR)-4-(cyclopropylcarbonyl)-6-methyl-5-oxohexahydropyrrolo[3,2-b]pyrrol-1(2H)-yl]carbonyl]-N-(1-naphthyl)pyrrolidine-1-carboxamide (IC50: 0.00065 mM); Human betaherpesvirus 5 [Borthwick 2003]
- 0.00084 mM for (3S,3aR,6aS)-4-[[(2S)-1-[(4-chlorophenyl)sulfonyl]pyrrolidin-2-yl]carbonyl]-1-(cyclopropylcarbonyl)-3-methylhexahydropyrrolo[3,2-b]pyrrol-2(1H)-one (IC50: 0.00084 mM); Human betaherpesvirus 5 [Borthwick 2003]
- 0.00087 mM for (2S)-2-[[(3aS,6S,6aR)-4-(5-methoxy[1,3]thiazolo[5,4-b]-pyridin-2-yl)-6-methyl-5-oxohexahydropyrrolo[3,2-b]pyrrol-1(2H)-yl]carbonyl]-N-(4-isopropylphenyl)pyrrolidine-1-carboxamide (IC50: 0.00087 mM); Human betaherpesvirus 5 [Borthwick 2003]
- 0.001 mM for N-[2-benzyl-4-(1H-tetrazol-5-yl)phenyl]-6-(cyclohexylmethyl)pyridine-2-carboxamide (pH 8.0, temperature not specified in the publication); Human gammaherpesvirus 8 [Gable 2014]
- 0.0011 mM for (2S)-2-[[(3aS,6S,6aR)-4-(4-methoxy-7-methyl-1,3-benzothiazol-2-yl)-6-methyl-5-oxohexahydropyrrolo[3,2-b]-pyrrol-1(2H)-yl]carbonyl]-N-(4-isopropylphenyl)pyrrolidine-1-carboxamide (IC50: 0.0011 mM); Human betaherpesvirus 5 [Borthwick 2003]
- 0.0011 mM for (3S,3aR,6aS)-1-(cyclopropylcarbonyl)-4-[[(2S)-1-[[6-(dimethylamino)-1-naphthyl]sulfonyl]pyrrolidin-2-yl]-carbonyl]-3-methylhexahydropyrrolo[3,2-b]pyrrol-2(1H)-one (IC50: 0.0011 mM); Human betaherpesvirus 5 [Borthwick 2003]
- 0.0014 mM for (2S)-2-[[(3aS,6S,6aR)-4-(cyclopropylcarbonyl)-6-methyl-5-oxohexahydropyrrolo[3,2-b]pyrrol-1(2H)-yl]carbonyl]-N-(3-chlorophenyl)pyrrolidine-1-carboxamide (IC50: 0.0014 mM); Human betaherpesvirus 5 [Borthwick 2003]
- 0.0014 mM for (3S,3aR,6aS)-4-[[(2S)-1-(4-chlorobenzoyl)pyrrolidin-2-yl]carbonyl]-1-(cyclopropylcarbonyl)-3-methylhexahydropyrrolo[3,2-b]pyrrol-1(2H)-one (IC50: 0.0014 mM); Human betaherpesvirus 5 [Borthwick 2003]
- 0.0015 mM for (2S)-2-[[(3aS,6S,6aR)-6-methyl-5-oxo-4-(1,3-thiazol-2-yl)hexahydropyrrolo[3,2-b]pyrrol-1(2H)yl]carbonyl]-N-(4-isopropylphenyl)pyrrolidine-1-carboxamide (IC50: 0.0015 mM); Human betaherpesvirus 5 [Borthwick 2003]
- 0.0018 mM for (2S)-2-[[(3aS,6S,6aR)-4-[(-cis-2,3-dimethylcyclopropyl)-trans-carbonyl]-6-methyl-5-oxohexahydropyrrolo[3,2-b]pyrrol-1(2H)-yl]carbonyl]-N-(4-isopropylphenyl)pyrrolidine-1-carboxamide (IC50: 0.0018 mM); Human betaherpesvirus 5 [Borthwick 2003]
- 0.0018 mM for (3S,3aR,6aS)-1-(cyclopropylcarbonyl)-3-methyl-4-[[(2S)1-(phenylsulfonyl)pyrrolidin-2-yl]carbonyl]-hexahydropyrrolo[3,2-b]pyrrol-2(1H)-one (IC50: 0.0018 mM); Human betaherpesvirus 5 [Borthwick 2003]
- 0.0021 mM for (3S,3aR,6aS)-4-[[(2S)-1-(benzylsulfonyl)pyrrolidin-2-yl]carbonyl]-1-(cyclopropylcarbonyl)-3-methylhexahydropyrrolo[3,2-b]pyrrol-2(1H)-one (IC50: 0.0021 mM); Human betaherpesvirus 5 [Borthwick 2003]
- 0.0022 mM for 3-[[((2S)-2-[[(3aS,6S,6aR)-4-(Cyclopropylcarbonyl)-6-methyl-5-oxohexahydropyrrolo[3,2-b]pyrrol-1(2H)-yl]-carbonyl]pyrrolidin-1-yl)sulfonyl]methyl]-N,N-dimethylbenzamide (IC50: 0.0022 mM); Human betaherpesvirus 5 [Borthwick 2002]
- 0.0037 mM for N-[2-benzyl-4-[(methylsulfonyl)carbamoyl]phenyl]-6-(cyclohexylmethyl)pyridine-2-carboxamide (pH 8.0, temperature not specified in the publication); Human gammaherpesvirus 8 [Gable 2014]
- 0.004 mM for N-[2-benzyl-4-(1H-tetrazol-5-yl)phenyl]-6-(cyclohexylmethyl)pyridine-2-carboxamide (pH 8.0, temperature not specified in the publication); Human gammaherpesvirus 4 [Gable 2014]
- 0.0047 mM for N-[2-benzyl-4-(1H-tetrazol-5-yl)phenyl]-6-(cyclohexylmethyl)pyridine-2-carboxamide (pH 8.0, temperature not specified in the publication); Human betaherpesvirus 5 [Gable 2014]
- 0.005 mM for rel-(3S,3aR,6aS)-1-Acetyl-3-methyl-4-[(1-methyl-1Hpyrrol-2-yl)(oxo)acetyl]hexahydropyrrolo[3,2-b]pyrrol-2-one (IC50: 0.005 mM); Human betaherpesvirus 5 [Borthwick 2002]
- 0.006 mM for (3aS,6S,6aR)-4-(2-Etoxy-acetyl)-6-methyl-5-oxohexahydropyrrolo-[3,2-b]pyrrole-1-carboxylic acid benzyl ester (IC50: 0.006 mM); Human betaherpesvirus 5 [Borthwick 2002]
- 0.006 mM for rel-(3S,3aR,6aS)-1-Acetyl-4-[2-(5-fluoro-2-methyl-1Hindol-3-yl)acetyl]-3-methylhexahydropyrrolo[3,2-b]pyrrol-2-one (IC50: 0.006 mM); Human betaherpesvirus 5 [Borthwick 2002]
- 0.007 mM for N-[(1S)-2-[rel-(3aS,6S,6aR)-4-(Cyclopropylcarbonyl)-6-methyl-5-oxohexahydropyrrolo[3,2-b]pyrrol-1(2H)-yl]-1-methyl-2-oxoethyl]-5-(dimethylamino)naphthalene-1-sulfonamide (IC50: 0.007 mM); Human betaherpesvirus 5 [Borthwick 2002]
- 0.0087 mM for (2S)-2-[[(3aS,6S,6aR)-6-methyl-4-(4-nitrophenyl)-5-oxohexahydropyrrolo[3,2-b]pyrrol-1(2H)-yl]carbonyl]-N-(4-isopropylphenyl)pyrrolidine-1-carboxamide (IC50: 0.0087 mM); Human betaherpesvirus 5 [Borthwick 2003]
- 0.009 mM for rel-(3aS,6S,6aR)-4-(Cyclopropylcarbonyl)-6-methyl-5-oxohexahydropyrrolo[3,2-b]pyrrole-1-carboxylic acid benzyl ester (IC50: 0.009 mM); Human betaherpesvirus 5 [Borthwick 2002]
- 0.01 mM for rel-(3aS,6S,6aR)-6-Methyl-4-[(2-methylcyclopropyl)-carbonyl]-5-oxohexahydropyrrolo[3,2-b]pyrrole-1-carboxylic acid benzyl ester (IC50: 0.01 mM); Human betaherpesvirus 5 [Borthwick 2002]
- 0.0115 mM for rel-(3aS,6S,6aR)-4-(Bicyclo[4.2.0]octa-1,3,5-trien-7-ylcarbonyl)-6-methyl-5-oxohexahydropyrrolo[3,2-b]pyrrole-1-carboxylic acid benzyl ester (IC50: 0.0115 mM); Human betaherpesvirus 5 [Borthwick 2002]
- 0.013 mM for 4-(2-Etoxy-acetyl)-6-methyl-5-oxohexahydropyrrolo-[3,2-b]pyrrole-1-carboxylic acid benzyl ester (IC50: 0.013 mM); Human betaherpesvirus 5 [Borthwick 2002]
- 0.013 mM for rel-(3S,3aR,6aS)-1-(Cyclopropylcarbonyl)-4-[(1-[[5-(dimethylamino)-1-naphthyl]sulfonyl]piperidin-2-yl)carbonyl]-3-methylhexahydropyrrolo[3,2-b]pyrrol-2(1H)-one (IC50: above 0.013 mM); Human betaherpesvirus 5 [Borthwick 2002]
- 0.014 mM for (3S,3aR,6aS)-1-Acetyl-3-methyl-4-([(2S)-1-[(4-methylphenyl) sulfonyl]pyrrolidin-2-yl]carbonyl)hexahydropyrrolo-[3,2-b]pyrrol-2-one (IC50: 0.014 mM); Human betaherpesvirus 5 [Borthwick 2002]
- 0.019 mM for N-[2-benzyl-4-[(methylsulfonyl)carbamoyl]phenyl]-6-(cyclohexylmethyl)pyridine-2-carboxamide (pH 8.0, temperature not specified in the publication); Human gammaherpesvirus 4 [Gable 2014]
- 0.02 mM for (2S)-2-[[(3aS,6S,6aR)-6-methyl-5-oxo-4-[(2,2,3,3-tetramethylcyclopropyl)carbonyl]hexahydropyrrolo[3,2-b]pyrrol-1(2H)-yl]carbonyl]-N-(4-isopropylphenyl)pyrrolidine-1-carboxamide (IC50: above 0.02 mM); Human betaherpesvirus 5 [Borthwick 2003]
- 0.032 mM for rel-(3aS,6S,6aR)-4-(cyclobutylcarbonyl)-6-methyl-5-oxohexahydropyrrolo[3,2-b]pyrrole-1-carboxylic acid benzyl ester (IC50: 0.032 mM); Human betaherpesvirus 5 [Borthwick 2002]
- 0.0388 mM for N-[2-benzyl-4-[(methylsulfonyl)carbamoyl]phenyl]-6-(cyclohexylmethyl)pyridine-2-carboxamide (pH 8.0, temperature not specified in the publication); Human betaherpesvirus 5 [Gable 2014]
- 0.045 mM for rel-(3S,3aR,6aS)-1-Acetyl-3-methyl-4-[(2-phenylethyl)-sulfonyl]hexahydropyrrolo[3,2-b]pyrrol-2-one (IC50: 0.045 mM); Human betaherpesvirus 5 [Borthwick 2002]
- 0.05 mM for (3S,3aR,6aS)-1-Acetyl-4-[[(2S)-1-benzoylpyrrolidin-2-yl]carbonyl]-3-methylhexahydropyrrolo[3,2-b]pyrrol-2(1H)-one (IC50: 0.05 mM); Human betaherpesvirus 5 [Borthwick 2002]
- 0.063 mM for rel-(3S,3aR,6aS)-1-Acetyl-3-methyl-4-(phenoxyacetyl)-hexahydropyrrolo[3,2-b]pyrrol-2-one (IC50: 0.063 mM); Human betaherpesvirus 5 [Borthwick 2002]
- 0.065 mM for (3S,3aR,6aS)-1-(Cyclopropylcarbonyl)-4-([(2S)-1-[(3-isopropoxyphenyl)sulfonyl]pyrrolidin-2-yl]carbonyl)-3-methylhexahydropyrrolo[3,2-b]pyrrol-2-one (IC50: 0.065 mM); Human betaherpesvirus 5 [Borthwick 2002]
- 0.065 mM for (3S,3aR,6aS)-1-(cyclopropylcarbonyl)-4-[[(2S)-1-[(3-isopropoxyphenyl)sulfonyl]pyrrolidin-2-yl]carbonyl]-3-methylhexahydropyrrolo[3,2-b]pyrrol-2(1H)-one (IC50: 0.065 mM); Human betaherpesvirus 5 [Borthwick 2003]
- 0.072 mM for rel-(3aS,6S,6aR)-4-(cis-2,3-Dimethylcyclopropanecarbonyl)-6-methyl-5-oxohexahydropyrrolo[3,2-b]pyrrole-1-carboxylic acid benzyl ester (IC50: 0.072 mM); Human betaherpesvirus 5 [Borthwick 2002]
- 0.079 mM for rel-(3S,3aR,6aS)-1-Acetyl-3-methyl-4-(2-oxo-3-phenylpropyl) hexahydropyrrolo[3,2-b]pyrrol-2-one (IC50: 0.079 mM); Human betaherpesvirus 5 [Borthwick 2002]
- 0.094 mM for N-[2-benzyl-4-[(methylsulfonyl)carbamoyl]phenyl]-6-(cyclohexylmethyl)pyridine-2-carboxamide (pH 8.0, temperature not specified in the publication); Human alphaherpesvirus 2 [Gable 2014]
- 0.1 mM for N-[2-[rel-(3aS,6S,6aR)-4-(Cyclopropylcarbonyl)-6-methyl-5-oxohexahydropyrrolo[3,2-b]pyrrol-1(2H)-yl]-2-oxoethyl]-5-(dimethylamino)-N-methylnaphthalene-1-sulfonamide (IC50: above 0.1 mM); Human betaherpesvirus 5 [Borthwick 2002]
- 0.1 mM for rel-(3aS,6S,6aR)-4-(trans-2,3-Dimethylcyclopropylcarbonyl)-6-methyl-5-oxohexahydropyrrolo[3,2-b]pyrrole-1-carboxylic acid benzyl ester (IC50: above 0.1 mM); Human betaherpesvirus 5 [Borthwick 2002]
- 0.11 mM for (3aS,6S,6aR)-4-Acetyl-6-methyl-5-oxohexahydropyrrolo-[3,2-b]pyrrole-1-carboxylic acid benzyl ester (IC50: 0.11 mM); Human betaherpesvirus 5 [Borthwick 2002]
- 0.126 mM for rel-(3aS,6S,6aR)-4-Isobutyryl-6-methyl-5-oxohexahydropyrrolo[3,2-b]pyrrole-1-carboxylic acid benzyl ester (IC50: 0.126 mM); Human betaherpesvirus 5 [Borthwick 2002]
- 0.133 mM for rel-(3aS,6S,6aR)-4-(3-Hydroxypropanoyl)-6-methyl-5-oxohexahydropyrrolo[3,2-b]pyrrole-1-carboxylic acid benzyl ester (IC50: 0.133 mM); Human betaherpesvirus 5 [Borthwick 2002]
- 0.159 mM for (3R,3aS,6aR)-1-Acetyl-3-methyl-4-([(2S)-1-[(4-methylphenyl) sulfonyl]pyrrolidin-2-yl]carbonyl)hexahydropyrrolo[3,2-b]pyrrol-2-one (IC50: 0.159 mM); Human betaherpesvirus 5 [Borthwick 2002]
- 0.25 mM for rel-(3aS,6S,6aR)-6-Methyl-5-oxo-4-(1H-pyrrol-1-ylcarbonyl)-hexahydropyrrolo[3,2-b]pyrrole-1-carboxylic acid benzyl ester (IC50: 0.25 mM); Human betaherpesvirus 5 [Borthwick 2002]
- 0.367 mM for N-[2-benzyl-4-(1H-tetrazol-5-yl)phenyl]-6-(cyclohexylmethyl)pyridine-2-carboxamide (pH 8.0, temperature not specified in the publication); Human alphaherpesvirus 2 [Gable 2014]
- 0.398 mM for rel-(3aS,6S,6aR)-4-Formyl-6-methyl-5-oxohexahydropyrrolo[3,2-b]pyrrole-1-carboxylic acid benzyl ester (IC50: 0.398 mM); Human betaherpesvirus 5 [Borthwick 2002]
- 0.5 mM for (3R,3aS,6aR)-1-Acetyl-4-[((2S)-1-[[5-(dimethylamino)-1-naphthyl] sulfonyl]pyrrolidin-2-yl)carbonyl]-3-methylhexahydropyrrolo[3,2-b]pyrrol-2(1H)-one (IC50: above 0.5 mM); Human betaherpesvirus 5 [Borthwick 2002]
- 0.5 mM for (3R,3aS,6aR)-1-Acetyl-4-[[(2S)-1-benzoylpyrrolidin-2-yl]carbonyl]-3-methylhexahydropyrrolo[3,2-b]pyrrol-2-one (IC50: above 0.5 mM); Human betaherpesvirus 5 [Borthwick 2002]
- 0.5 mM for rel-(3aS,6S,6aR)-4-(2,2-Dimethylpropanoyl)-6-methyl-5-oxohexahydropyrrolo[3,2-b]pyrrole-1-carboxylic acid benzyl ester (IC50: above 0.5 mM); Human betaherpesvirus 5 [Borthwick 2002]
- 0.5 mM for rel-(3aS,6S,6aR)-4-(2,4-Dinitrophenyl)-6-methyl-5-oxohexahydropyrrolo[3,2-b]pyrrole-1-carboxylic acid benzyl ester (IC50: above 0.5 mM); Human betaherpesvirus 5 [Borthwick 2002]
- 0.5 mM for rel-(3aS,6S,6aR)-4-(2-Hydroxy-3-phenoxypropyl)-6-methyl-5-oxohexahydropyrrolo[3,2-b]pyrrole-1-carboxylic acid benzyl ester (IC50: above 0.5 mM); Human betaherpesvirus 5 [Borthwick 2002]
- 0.5 mM for rel-(3aS,6S,6aR)-4-(4-Methoxybenzoyl)-6-methyl-5-oxohexahydropyrrolo [3,2-b]pyrrole-1-carboxylic acid benzyl ester (IC50: above 0.5 mM); Human betaherpesvirus 5 [Borthwick 2002]
- 0.5 mM for rel-(3aS,6S,6aR)-4-(Dimethoxyphosphoryl)-6-methyl-5-oxohexahydropyrrolo[3,2-b]pyrrole-1-carboxylic acid benzyl ester (IC50: above 0.5 mM); Human betaherpesvirus 5 [Borthwick 2002]
- 0.5 mM for rel-(3aS,6S,6aR)-4-(Hydroxymethyl)-6-methyl-5-oxohexahydropyrrolo[3,2-b]pyrrole-1-carboxylic acid benzyl ester (IC50: above 0.5 mM); Human betaherpesvirus 5 [Borthwick 2002]
- 0.5 mM for rel-(3aS,6S,6aR)-6-Methyl-4-(methylthio)-5-oxohexahydropyrrolo[3,2-b]pyrrole-1-carboxylic acid benzyl ester (IC50: above 0.5 mM); Human betaherpesvirus 5 [Borthwick 2002]
- 0.5 mM for rel-(3aS,6S,6aR)-6-Methyl-5-oxo-4-(2,2,3,3-tetramethylcyclopropylcarbonyl) hexahydropyrrolo[3,2-b]pyrrole-1-carboxylic acid benzyl ester (IC50: above 0.5 mM); Human betaherpesvirus 5 [Borthwick 2002]
- 0.5 mM for rel-(3aS,6S,6aR)-6-Methyl-5-oxo-4-[(1E)-3-oxobut-1-enyl]-hexahydropyrrolo[3,2-b]pyrrole-1-carboxylic acid benzyl ester (IC50: above 0.5 mM); Human betaherpesvirus 5 [Borthwick 2002]
- 0.79 mM for (3aS,6S,6aR)-4-Acetyl-6-methyl-5-oxohexahydropyrrolo-[3,2-b]pyrrole-1-carboxylic acid benzyl ester (IC50: 0.79 mM); Human betaherpesvirus 5 [Borthwick 2002]
- 0.805 mM for rel-(3aS,6R,6aR)-4-acetoxyacetyl-6-methyl-5-oxohexahydro-pyrrolo[3,2-b]pyrrolo-1-carboxylic acid benzyl ester (IC50: 0.805 mM); Human betaherpesvirus 5 [Borthwick 2000]
- 1 mM for (3aR,6R,6aS)-4-Acetyl-6-methyl-5-oxohexahydropyrrolo-[3,2-b]pyrrole-1-carboxylic acid benzyl ester (IC50: above 1 mM); Human betaherpesvirus 5 [Borthwick 2002]
- 1.8 mM for rel-(3aS,6R,6aR)-4-acetyl-6-methyl-5-oxo-hexahydropyrrolo[3,2-b]pyrrole-1-carboxylic acid benzyl ester (IC50: 1.8 mM, 0.5 mM, 15.4% inhibition after 15 min); Human betaherpesvirus 5 [Borthwick 2000]

References:
[Kan 1998] Kan, C.C. Cytomegalovirus assemblin (1998), Handbook of proteolytic enzymes (Barrett, A. J. , Rawlings, N. D. , Woessner, J. F. , eds. ) Academic Press, , 468-470.
[Yoakim 1998] Yoakim, C.; Ogilvie, W.W.; Cameron, D.R.; Chabot, C.; Guse, I.; Hache, B.; Naud, J.; OæMeara, J.A.; Palnte, R.; Deziel, R. beta-Lactam derivatives as inhibitors of human cytomegalovirus protease (1998), J. Med. Chem., 41, 2882-2891.
[Gibson 1997] Gibson, W.; Hall, M.R.T. Assemblin, an essential herpesvirus proteinase (1997), Drug Des. Discov., 15, 39-47.
[Bonneau 1997] Bonneau, P.R.; Grand-Maitre, C.; Greenwood, D.J.; Lagac, L.; LaPlante, S.R.; Massariol., M.J.; Ogilvie, W.W.; OæMeara, J.A.; Kawai, S.H. Evidence of a conformational change in the human cytomegalovirus protease upon binding of peptidyl-activated carbonyl inhibitors (1997), Biochemistry, 36, 12644-12652.
[LaFemina 1996] LaFemina, R.L.; Bakshl, K.; Long, W.J.; Pramanik, B.; Veloski, C.A.; Wolanski, B.S.; Marcy, A.L.; Hazuda, D.J. Characterization of a soluble stable human cytomegalovirus protease and inhibition by M-site peptide mimics (1996), J. Virol., 70, 4819-4824.
[Borthwick 2000] Borthwick, A.D.; Angier, S.J.; Crame, A.J.; Exall, A.M.; Haley, T.M.; Hart, G.J.; Mason, A.M.; Pennell, A.M.; Weingarten, G.G. Design and synthesis of pyrrolidine-5,5-trans-lactams (5-oxo-hexahydro-pyrrolo[3,2-b]pyrroles) as novel mechanism-based inhibitors of human cytomegalovirus protease. 1. The alpha-methyl-trans-lactam template (2000), J. Med. Chem., 43, 4452-4464.
[Borthwick 2002] Borthwick, A.D.; Crame, A.J.; Ertl, P.F.; Exall, A.M.; Haley, T.M.; Hart, G.J.; Mason, A.M.; Pennell, A.M.; Singh, O.M.; Weingarten, G.G.; Woolven, J.M. Design and synthesis of pyrrolidine-5,5-trans-lactams (5-oxohexahydropyrrolo[3,2-b]pyrroles) as novel mechanism-based inhibitors of human cytomegalovirus protease. 2. Potency and chirality (2002), J. Med. Chem., 45, 1-18.
[Borthwick 2003] Borthwick, A.D.; Davies, D.E.; Ertl, P.F.; Exall, A.M.; Haley, T.M.; Hart, G.J.; Jackson, D.L.; Parry, N.R.; Patikis, A.; Trivedi, N.; Weingarten, G.G.; Woolven, J.M. Design and synthesis of pyrrolidine-5,5'-trans-lactams (5-oxo-hexahydropyrrolo[3,2-b]pyrroles) as novel mechanism-based inhibitors of human cytomegalovirus protease. 4. Antiviral activity and plasma stability (2003), J. Med. Chem., 46, 4428-4449.
[Gable 2014] Gable, J.; Lee, G.; Jaishankar, P.; Hearn, B.; Waddling, C.; Renslo, A.; Craik, C. Broad-spectrum allosteric inhibition of herpesvirus proteases (2014), Biochemistry, 53, 4648-4660.